Emerging Role of Pericyte-Derived Extracellular Vesicles in Vascular and Neurological Health
The Emerging Role of Pericyte-Derived Extracellular Vesicles in Vascular and Neurological Health. Kushal Sharma, et al. Cells. 2022 Oct;11(19):3108. PMC9563036, F4

Postulated mechanisms of PC-EVs in neuroprotection and neurogenesis. In response to PDGF-BB, PC-EVs release BDNF to recipient neurons. BDNF targets TrkB receptors and activates PLCγ, MAPK, and PI3K pathways to promote plasticity, growth, and survival. These pathways target CREB transcription factors, enhancing BDNF gene expression and promoting survival, differentiation, and neurogenesis. PC-EV release of growth factors such as GDNF, PTN, and NGF also protects against neurodegenerative pathology. PC-EVs enhance the expression of BcL2 for survival and inhibit both Bax apoptosis and the JNK/jun-c cell death pathway, thus promoting neuronal survival. PC-EVs released from pericytes also increase the expression of growth factors, including BDNF, NT-3, and NGF, which encourage neurogenesis. PC-EV phosphorylated Akt and eNOS promote neuronal survival. “?” indicates the content of the PC-EVs is not identified. Various miRNAs transferred to neurons may also promote neuronal survival and neurogenesis. “?” means the pathway is unknown. The black arrow indicates identified mechanism, the magenta arrow indicates the hypothesized Mechanism in PC-EVs based on the mechanism identified in other EVs, and the blue arrow indicates the speculative mechanism (miRNA: an acronym for micro RNA; PCs: pericyte; EVs: extracellular vesicles; BDNF: Brain-derived neurotrophic factor; NGF: nerve growth factor; GDNF: Glial cell-derived neurotrophic factor; NT-3: Neurotrophin-3; JNK: c-Jun N-terminal kinase; MAPK: Mitogen-activated protein kinase; PI3K: Phosphoinositide 3-kinase; eNOS: endothelial nitric oxide synthase; TrkB: Tropomyosin receptor kinase B; PDGF: Platelet-derived growth factor).

Candidate Homo sapiens genes, from OCR of the figure and alias matching: PDGFRB, BCL2, BAX, BDNF, NGF
